# GRP20, glycine-rich protein 20 (Arabidopsis thaliana)

Lipid-related gene in the LIPID MAPS Proteome Database (LMP010431). Gene ID 830649. UniProt Q9LY07.

Synonyms: ATGRP20; glycine-rich protein 20; GRP20; T2I1.270; T2I1_270
GO function: lipid binding (ISS)
GO component: integral component of membrane (IEA); monolayer-surrounded lipid storage body (IEA)
Domains: Oleosin